HCLS1 (Homo sapiens): relations recorded in Comparative Toxicogenomics Database

HCLS1 is affected by Arsenic Trioxide [PMID 26705709]; Cuprizon [PMID 34122009]; Resveratrol [PMID 23557933]; acetylsalicylic acid [PMID 15928584]; aflatoxin B1 [PMID 27153756]; all-trans-retinoic acid [PMID 33167477]; aristolochic acid A [PMID 33212167]; benzo[a]pyrene [PMID 27901495]; bis(2-chloroethyl) sulfide [PMID 25102026]; butanal [PMID 26079696]; cadmium dichloride [PMID 25851441]; clozapine [PMID 34122009]; ethylparaben [PMID 37690743]; isotretinoin [PMID 20436886]; lead(0) [PMID 19921347]; nickel atom [PMID 25583101]; ozone [PMID 35430440]; paracetamol [PMID 26690555]; potassium chromate [PMID 22714537]; progesterone [PMID 19690047, 21540246]; quercetin [PMID 21632981]; sodium arsenite [PMID 22714537, 34032870]; sodium dodecyl sulfate [PMID 31734321]; temozolomide [PMID 31758290]; testosterone enanthate [PMID 17440010].